Reaction: hexadecanoyl-CoA + 2 a reduced b-type cytochrome + O2 = (9Z)-hexadecenoyl-CoA + 2 an oxidized b-type cytochrome + 2 H2O
Not balanced or not checked.
Compounds:
- hexadecanoyl-CoA (MNXM1106160; chebi:57379), C37H62N7O17P3S, charge -4, SMILES CCCCCCCCCCCCCCCC(=O)SCCNC(=O)CCNC(=O)[C@H](O)C(C)(C)COP(=O)([O-])OP(=O)([O-])OC[C@H]1O[C@@H](N2C=NC3=C2N=CN=C3N)[C@H](O)[C@@H]1OP(=O)([O-])[O-]
- a reduced b-type cytochrome (MNXM726611; metacycM:Cytochromes-B-Reduced), C34H30FeN4O4*, charge -2, SMILES [*][Fe-2]123N4C5=CC6=[N+]1C(=CC1=C(C=C)C(C)=C(C=C7C(C)=C(CCC(=O)[O-])C(=[N+]72)C=C4C(CCC(=O)[O-])=C5C)N13)C(C)=C6C=C
- O2 (MNXM735438; chebi:15379), O2, charge 0, SMILES O=O
- (9Z)-hexadecenoyl-CoA (MNXM1364251; chebi:61540), C37H60N7O17P3S, charge -4, SMILES CCCCCC/C=C\CCCCCCCC(=O)SCCNC(=O)CCNC(=O)[C@H](O)C(C)(C)COP(=O)([O-])OP(=O)([O-])OC[C@H]1O[C@@H](N2C=NC3=C2N=CN=C3N)[C@H](O)[C@@H]1OP(=O)([O-])[O-]
- an oxidized b-type cytochrome (MNXM726594; metacycM:Cytochromes-B-Oxidized), C34H30FeN4O4*, charge -1, SMILES [*][Fe-]123N4C5=CC6=[N+]1C(=CC1=C(C=C)C(C)=C(C=C7C(C)=C(CCC(=O)[O-])C(=[N+]72)C=C4C(CCC(=O)[O-])=C5C)N13)C(C)=C6C=C
- H2O (WATER; mnx:WATER), H2O, charge 0, SMILES [H]O[H]

The same reaction in each source database:
- MetaCyc: palmitoyl-CoA + 2 a ferrocytochrome b5 + dioxygen + 2 H+ => palmitoleoyl-CoA + 2 a ferricytochrome b5 + 2 H2O

Names: stearoyl-CoA 9-desaturase
EC numbers: 1.14.19.1 (stearoyl-CoA 9-desaturase)
Source identifiers: MetaCyc RXN-10664
MetaNetX MNXR116445
